Vitamin B12 metabolism (part 2 of 2)
Organism: Homo sapiens. WikiPathways WP1533.
Classified as: pernicious anemia; cobalamin metabolic pathway

- Hammad SM et al. (1999) Cubilin, the endocytic receptor for intrinsic factor-vitamin B(12) complex, mediates high-density lipoprotein holoparticle endocytosis. Proc Natl Acad Sci U S A. PMID 10468579
- Huijghebaert SM et al. (1986) Influence of the amino acid moiety on deconjugation of bile acid amidates by cholylglycine hydrolase or human fecal cultures. J Lipid Res. PMID 2876046
- Matsukura S et al. (2006) Synthetic double-stranded RNA induces multiple genes related to inflammation through Toll-like receptor 3 depending on NF-kappaB and/or IRF-3 in airway epithelial cells. Clin Exp Allergy. PMID 16911361
- Molnar J et al. (2008) Serum selenium concentrations correlate significantly with inflammatory biomarker high-sensitive CRP levels in Hungarian gestational diabetic and healthy pregnant women at mid-pregnancy. Biol Trace Elem Res. PMID 17960332
- Krishnaveni GV et al. (2009) Low plasma vitamin B12 in pregnancy is associated with gestational 'diabesity' and later diabetes. Diabetologia. PMID 19707742
- Jakubowski H (2004) Molecular basis of homocysteine toxicity in humans. Cell Mol Life Sci. PMID 14999406
- Brigelius-Flohé R (2006) Glutathione peroxidases and redox-regulated transcription factors. Biol Chem. PMID 17081103
- Reilly IA et al. (1987) Inhibition of thromboxane formation in vivo and ex vivo: implications for therapy with platelet inhibitory drugs. Blood. PMID 3790723
- Taki T et al. (1981) Phospholipase D from rat brain. Methods Enzymol. PMID 7278682
- Selhub J. (1999) Homocysteine metabolism. Annu Rev Nutr. PMID 10448523
- Choi SW et al. (2000) Folate and carcinogenesis: an integrated scheme. J Nutr. PMID 10720158
- Itabe H (2009) Oxidative modification of LDL: its pathological role in atherosclerosis. Clin Rev Allergy Immunol. PMID 18987785
- Shigenaga MK et al. (1989) Urinary 8-hydroxy-2'-deoxyguanosine as a biological marker of in vivo oxidative DNA damage. Proc Natl Acad Sci U S A. PMID 2602371
- Schöneich C (2005) Methionine oxidation by reactive oxygen species: reaction mechanisms and relevance to Alzheimer's disease. Biochim Biophys Acta. PMID 15680219
- Politis A et al. (2010) Vitamin B12 levels in Alzheimer's disease: association with clinical features and cytokine production. J Alzheimers Dis. PMID 20110595
- Ferguson AD et al. (2006) NMR structures of the selenoproteins Sep15 and SelM reveal redox activity of a new thioredoxin-like family. J Biol Chem. PMID 16319061
- Al-Obaidi MK et al. (2000) Relationships between homocysteine, factor VIIa, and thrombin generation in acute coronary syndromes. Circulation. PMID 10653827
- Mudd JO et al. (2007) Beyond low-density lipoprotein cholesterol: defining the role of low-density lipoprotein heterogeneity in coronary artery disease. J Am Coll Cardiol. PMID 17964036
- Gustafsson J (1985) Bile acid synthesis during development. Mitochondrial 12 alpha-hydroxylation in human fetal liver. J Clin Invest. PMID 3919061
- Franken PA et al. (1992) Purification and characterization of a mutant human platelet phospholipase A2 expressed in Escherichia coli. Cleavage of a fusion protein with cyanogen bromide. Eur J Biochem. PMID 1730245
- Liu YY et al. (1999) Expression of glucosylceramide synthase, converting ceramide to glucosylceramide, confers adriamycin resistance in human breast cancer cells. J Biol Chem. PMID 9873062
- Barth E et al. (2007) Glucose metabolism and catecholamines. Crit Care Med. PMID 17713401
- Kilpatrick L et al. (1991) Inhibition of human neutrophil superoxide generation by alpha 1-antichymotrypsin. J Immunol. PMID 1848582
- Maccarrone M et al. (2001) Vitamin E suppresses 5-lipoxygenase-mediated oxidative stress in peripheral blood mononuclear cells of hemodialysis patients regardless of administration route. Am J Kidney Dis. PMID 11325678
- Erickson SK et al. (1981) Cholesterol 7 alpha-hydroxylase from human liver: partial purification and reconstruction into defined phospholipid-cholesterol vesicles. J Lipid Res. PMID 7288293
- Murakami M et al. (2002) Prostaglandin E synthase. Prostaglandins Other Lipid Mediat. PMID 12432931
- Yamashita S et al. (1973) Acyl-donor specificities of partially purified 1-acylglycerophosphate acyltransferase, 2-acylglycerophosphate acyltransferase and 1-acylglycerophosphorylcholine acyltransferase from rat-liver microsomes. Eur J Biochem. PMID 4774123
- Simmons DL et al. (2004) Cyclooxygenase isozymes: the biology of prostaglandin synthesis and inhibition. Pharmacol Rev. PMID 15317910
- Joensen AM et al. (2009) Dietary intake of total marine n-3 polyunsaturated fatty acids, eicosapentaenoic acid, docosahexaenoic acid and docosapentaenoic acid and the risk of acute coronary syndrome - a cohort study. Br J Nutr. PMID 19825219
- Huwyler J et al. (1991) Transformation of 5-hydroperoxyeicosatetraenoic acid into dihydroxy- and cysteinyl-leukotrienes by rat hepatocytes: effects of glutathione. Mol Pharmacol. PMID 1848655
- Peters-Golden M et al. (2003) 5-lipoxygenase and FLAP. Prostaglandins Leukot Essent Fatty Acids. PMID 12895592
- Waterham HR et al. (2001) Mutations in the 3beta-hydroxysterol Delta24-reductase gene cause desmosterolosis, an autosomal recessive disorder of cholesterol biosynthesis. Am J Hum Genet. PMID 11519011
- Xie S et al. (2001) Reactive oxygen species-induced phosphorylation of p53 on serine 20 is mediated in part by polo-like kinase-3. J Biol Chem. PMID 11447225
- Struys EA et al. (2000) Determination of S-adenosylmethionine and S-adenosylhomocysteine in plasma and cerebrospinal fluid by stable-isotope dilution tandem mass spectrometry. Clin Chem. PMID 11017945
- Ye Y et al. (2004) A membrane protein complex mediates retro-translocation from the ER lumen into the cytosol. Nature. PMID 15215856
- Bierbach H (1980) Studies on long chain fatty acid:CoA ligase from human small intestine. Gut. PMID 7429333
- Olivier LM et al. (1999) Characterization of phosphomevalonate kinase: chromosomal localization, regulation, and subcellular targeting. J Lipid Res. PMID 10191291
- Shields DJ et al. (2003) Membrane topography of human phosphatidylethanolamine N-methyltransferase. J Biol Chem. PMID 12431977
- Denis D et al. (1982) Synthesis and biological activities of leukotriene F4 and leukotriene F4 sulfone Prostaglandins.. PMID 6300970
- Edmondson DE et al. (2001) The covalent FAD of monoamine oxidase: structural and functional role and mechanism of the flavinylation reaction. Antioxid Redox Signal. PMID 11761328
- Eklund CM (2009) Proinflammatory cytokines in CRP baseline regulation. Adv Clin Chem. PMID 19803417
- Giera M et al. (2008) Lathosterol side chain amides: a new class of human lathosterol oxidase inhibitors. Steroids. PMID 18164739
- Bills TK et al. (1977) Selective release of archidonic acid from the phospholipids of human platelets in response to thrombin. J Clin Invest. PMID 874074
- Bohnenkamp HR et al. (2007) Synergism of Toll-like receptor-induced interleukin-12p70 secretion by monocyte-derived dendritic cells is mediated through p38 MAPK and lowers the threshold of T-helper cell type 1 responses. Cell Immunol. PMID 17927969
- Hesse-Bähr K et al. (2000) The influence of the cytokines Il-1beta and INFgamma on the expression of selenoproteins in the human hepatocarcinoma cell line HepG2. Biofactors. PMID 10705969
- Abello N et al. (2009) Protein tyrosine nitration: selectivity, physicochemical and biological consequences, denitration, and proteomics methods for the identification of tyrosine-nitrated proteins. J Proteome Res. PMID 19415921
- Gao Y et al. (2004) Regulation of the selenoprotein SelS by glucose deprivation and endoplasmic reticulum stress - SelS is a novel glucose-regulated protein. FEBS Lett. PMID 15063746
- Zhai XY et al. (2000) Cubilin- and megalin-mediated uptake of albumin in cultured proximal tubule cells of opossum kidney. Kidney Int. PMID 11012887
- Shen W et al. (2008) Inhibition of TLR activation and up-regulation of IL-1R-associated kinase-M expression by exogenous gangliosides. J Immunol. PMID 18354163
- Semnani RT et al. (2008) Inhibition of TLR3 and TLR4 function and expression in human dendritic cells by helminth parasites. Blood. PMID 18541719
- Wang LH et al. (2002) Thromboxane synthase: structure and function of protein and gene. Prostaglandins Other Lipid Mediat. PMID 12432933
- Kypreos KE et al. (2001) Domains of apolipoprotein E contributing to triglyceride and cholesterol homeostasis in vivo. Carboxyl-terminal region 203-299 promotes hepatic very low density lipoprotein-triglyceride secretion. J Biol Chem. PMID 11279066
- Esmon CT (2000) Does inflammation contribute to thrombotic events? Haemostasis. PMID 11251339
- Hoey L et al. (2009) Studies of biomarker responses to intervention with vitamin B-12: a systematic review of randomized controlled trials. Am J Clin Nutr. PMID 19403638
- Gao Y et al. (2006) Activation of the selenoprotein SEPS1 gene expression by pro-inflammatory cytokines in HepG2 cells. Cytokine. PMID 16574427
- Hansel A et al. (2005) Heterogeneity and function of mammalian MSRs: enzymes for repair, protection and regulation. Biochim Biophys Acta. PMID 15680232
- Bertran N et al. (2005) Diet and lifestyle are associated with serum C-reactive protein concentrations in a population-based study. J Lab Clin Med. PMID 15668660
- Abu Khaled M et al. (1986) Inactivation of B12 and folate coenzymes by butyl nitrite as observed by NMR: implications on one-carbon transfer mechanism. Biochem Biophys Res Commun. PMID 3954771
- Bates CJ et al. (2002) Selenium status and its correlates in a British national diet and nutrition survey: people aged 65 years and over. J Trace Elem Med Biol. PMID 11878747
- Yang P et al. (2004) Formation and antiproliferative effect of prostaglandin E(3) from eicosapentaenoic acid in human lung cancer cells. J Lipid Res. PMID 14993240
- Bandarian V et al. (2002) Domain alternation switches B(12)-dependent methionine synthase to the activation conformation. Nat Struct Biol.. PMID 11731805
- Cheng JB et al. (2003) Molecular genetics of 3beta-hydroxy-Delta5-C27-steroid oxidoreductase deficiency in 16 patients with loss of bile acid synthesis and liver disease. J Clin Endocrinol Metab. PMID 12679481
- Chatterjee S et al. (1987) UDPgalactose:glucosylceramide beta 1----4-galactosyltransferase activity in human proximal tubular cells from normal and familial hypercholesterolemic homozygotes. Biochim Biophys Acta. PMID 3099851
- Isseroff RR et al. (1987) Conversion of linoleic acid into arachidonic acid by cultured murine and human keratinocytes. J Lipid Res. PMID 2448410
- Goriely S et al. (2006) Interferon regulatory factor 3 is involved in Toll-like receptor 4 (TLR4)- and TLR3-induced IL-12p35 gene activation. Blood. PMID 16219795
- Yun J et al. (2009) Associations of plasma homocysteine level with brachial-ankle pulse wave velocity, LDL atherogenicity, and inflammation profile in healthy men. Nutr Metab Cardiovasc Dis. PMID 19854035
- Baker CH et al. (1995) Molecular cloning of the human gene encoding lanosterol synthase from a liver cDNA library. Biochem Biophys Res Commun. PMID 7639730
- Jackowski S et al. (2005) CTP: Phosphocholine cytidylyltransferase: paving the way from gene to membrane. J Biol Chem. PMID 15536089
- Deo AK et al. (2008) Identification of human hepatic cytochrome p450 enzymes involved in the biotransformation of cholic and chenodeoxycholic acid. Drug Metab Dispos. PMID 18583509
- Lu J et al. (2009) Selenoproteins. J Biol Chem. PMID 18757362
- Lucock M et al. (2000) Altered folate metabolism and disposition in mothers affected by a spina bifida pregnancy: influence of 677c -->t methylenetetrahydrofolate reductase and 2756a -->g methionine synthase genotypes. Mol Genet Metab. PMID 10833329
- Schnurr K et al. (1996) The selenoenzyme phospholipid hydroperoxide glutathione peroxidase controls the activity of the 15-lipoxygenase with complex substrates and preserves the specificity of the oxygenation products. J Biol Chem. PMID 8617728
- Hammarström S (1983) Leukotrienes. Annu Rev Biochem. PMID 6311078
- Minkes M et al. (1977) Cyclic adenosine 3',5'-monophosphate inhibits the availability of arachidonate to prostaglandin synthetase in human platelet suspensions. J Clin Invest. PMID 190267
- Stoffel W et al. (1968) Metabolism of sphingosine bases. 8. Distribution, isolation and properties of D-3-oxosphinganine reductase. Stereospecificity of the NADPH-dependent reaction of 3-oxodihydrospingosine (2-amino-1-hydroxyoctadecane-3-one). Hoppe Seylers Z Physiol Chem. PMID 4387676
- Yamauchi Y et al. (2007) Plasma membrane rafts complete cholesterol synthesis by participating in retrograde movement of precursor sterols. J Biol Chem. PMID 17916561
- Voelker DR (1997) Phosphatidylserine decarboxylase. Biochim Biophys Acta. PMID 9370338
- May JM et al. (1997) Reduction of dehydroascorbate to ascorbate by the selenoenzyme thioredoxin reductase. J Biol Chem. PMID 9278416
- Northrop-Clewes CA et al. (2007) Monitoring micronutrients in cigarette smokers. Clin Chim Acta. PMID 17045981
- Kraveka JM et al. (2007) Involvement of dihydroceramide desaturase in cell cycle progression in human neuroblastoma cells. J Biol Chem. PMID 17283068
- Bosschaerts T et al. (2008) Alternatively activated myeloid cells limit pathogenicity associated with African trypanosomiasis through the IL-10 inducible gene selenoprotein P. J Immunol. PMID 18424738
- Leonard S et al. (1986) Localization of the gene encoding 3-hydroxy-3-methylglutaryl-coenzyme A synthase to human chromosome 5. Proc Natl Acad Sci U S A. PMID 2870496
- Skacel N et al. (2005) Identification of amino acids required for the functional up-regulation of human dihydrofolate reductase protein in response to antifolate Treatment. J Biol Chem. PMID 15817466
- Waterham HR et al. (1998) Smith-Lemli-Opitz syndrome is caused by mutations in the 7-dehydrocholesterol reductase gene. Am J Hum Genet. PMID 9683613
- Shchedrina VA et al. (2009) Structure-function relationships, physiological roles and evolution of mammalian ER-resident selenoproteins. Antioxid Redox Signal. PMID 19747065
- Janciauskiene S et al. (1998) Inflammation, antichymotrypsin, and lipid metabolism: autogenic etiology of Alzheimer's disease. Bioessays. PMID 10048303
- Guzik TJ et al. (2003) Nitric oxide and superoxide in inflammation and immune regulation. J Physiol Pharmacol. PMID 14726604
- Lu B et al. (2006) Cloning and characterization of a cDNA encoding human cardiolipin synthase (hCLS1). J Lipid Res. PMID 16547353
- Johnson MR et al. (1989) Radioassay of bile acid coenzyme A:glycine/taurine: N-acyltransferase using an n-butanol solvent extraction procedure. Anal Biochem. PMID 2610352
- Faust JR et al. (1979) Squalene synthetase activity in human fibroblasts: regulation via the low density lipoprotein receptor. Proc Natl Acad Sci U S A. PMID 228272
- Lund EG et al. (1998) cDNA cloning of mouse and human cholesterol 25-hydroxylases, polytopic membrane proteins that synthesize a potent oxysterol regulator of lipid metabolism. J Biol Chem. PMID 9852097
- Kosco MH et al. (1992) Signals involved in germinal center reactions. Immunol Rev. PMID 1597321
- Puig-Kröger A et al. (2009) Folate receptor beta is expressed by tumor-associated macrophages and constitutes a marker for M2 anti-inflammatory/regulatory macrophages. Cancer Res. PMID 19951991
- Bjørke Monsen AL et al. (2001) Determinants of cobalamin status in newborns. Pediatrics. PMID 11533328
- Serhan CN (1997) Lipoxins and novel aspirin-triggered 15-epi-lipoxins (ATL): a jungle of cell-cell interactions or a therapeutic opportunity? Prostaglandins. PMID 9112289
- Wu C et al. (2009) Should D-dimer testing be used to predict the risk of recurrence after discontinuation of anticoagulant therapy for a first unprovoked episode of venous thromboembolism? Pol Arch Med Wewn. PMID 19413181
- Neumann D et al. (2007) The death domain of IRAK-1: an oligomerization domain mediating interactions with MyD88, Tollip, IRAK-1, and IRAK-4. Biochem Biophys Res Commun. PMID 17276401
- Whitehead VM (2006) Acquired and inherited disorders of cobalamin and folate in children. Br J Haematol. PMID 16846473
- Sica A et al. (1992) The c-rel protooncogene product c-Rel but not NF-kappa B binds to the intronic region of the human interferon-gamma gene at a site related to an interferon-stimulable response element. Proc Natl Acad Sci U S A. PMID 1542667
- Zetterberg H et al. (2003) The transcobalamin (TC) codon 259 genetic polymorphism influences holo-TC concentration in cerebrospinal fluid from patients with Alzheimer disease. Clin Chem. PMID 12816923
- Watanabe F et al. (1988) Occurrence and characterization of cyanocobalamin reductase (NADPH; CN-eliminating) involved in decyanation of cyanocobalamin in Euglena gracilis. J Nutr Sci Vitaminol (Tokyo). PMID 3134526
- Guan ZZ et al. (1999) Activity of phosphatidylethanolamine-N-methyltransferase in brain affected by Alzheimer's disease. Neurochem Int. PMID 10100195
- Agaugué S et al. (2006) 1-Methyl-tryptophan can interfere with TLR signaling in dendritic cells independently of IDO activity. J Immunol. PMID 16887964
- Youssef D et al. (2008) Fructosamine--an underutilized tool in diabetes management: case report and literature review. Tenn Med. PMID 19024248
- Correa-Cerro LS et al. (2005) 3beta-hydroxysterol Delta7-reductase and the Smith-Lemli-Opitz syndrome. Mol Genet Metab. PMID 15670717
- Levin G et al. (2002) Differential metabolism of dihomo-gamma-linolenic acid and arachidonic acid by cyclo-oxygenase-1 and cyclo-oxygenase-2: implications for cellular synthesis of prostaglandin E1 and prostaglandin E2. Biochem J. PMID 11939906
- Refsum H et al. (2006) Holotranscobalamin and total transcobalamin in human plasma: determination, determinants, and reference values in healthy adults. Clin Chem. PMID 16239338
- Nitahara Y et al. (1999) Purification and characterization of rat sterol 14-demethylase P450 (CYP51) expressed in Escherichia coli. J Biochem. PMID 10544287
- el Attar TM et al. (1992) Effect of vitamin C and vitamin E on prostaglandin synthesis by fibroblasts and squamous carcinoma cells. Prostaglandins Leukot Essent Fatty Acids. PMID 1492101
- Sakurai T et al. (1996) Phospholipase A(2) activity in non-glycated and glycated low density lipoproteins. Biochim Biophys Acta. PMID 8652655
- Hiscott J et al. (1993) Characterization of a functional NF-kappa B site in the human interleukin 1 beta promoter: evidence for a positive autoregulatory loop. Mol Cell Biol. PMID 8413223
- Häberle J et al. (2009) TC II deficiency: avoidance of false-negative molecular genetics by RNA-based investigations. J Hum Genet. PMID 19373259
- Navab M et al. (2009) HDL as a biomarker, potential therapeutic target, and therapy. Diabetes. PMID 19940234
- Hahn FM et al. (1996) Human isopentenyl diphosphate: dimethylallyl diphosphate isomerase: overproduction, purification, and characterization. Arch Biochem Biophys. PMID 8806705
- Hasan UA et al. (2007) Cell proliferation and survival induced by Toll-like receptors is antagonized by type I IFNs. Proc Natl Acad Sci U S A. PMID 17463087
- Kimura M et al. (1983) Purification and characterization of amino-acid N-choloyltransferase from human liver. Hoppe Seylers Z Physiol Chem. PMID 6884990
- Watanabe K (2002) Prostaglandin F synthase. Prostaglandins Other Lipid Mediat. PMID 12432932
- Johnsen IB et al. (2006) Toll-like receptor 3 associates with c-Src tyrosine kinase on endosomes to initiate antiviral signaling. EMBO J. PMID 16858407
- Lijnen HR (2001) Elements of the fibrinolytic system. Ann N Y Acad Sci. PMID 11460480
- Burk RF et al. (2003) Selenoprotein metabolism and function: evidence for more than one function for selenoprotein P. J Nutr. PMID 12730456
- Proctor PH. (1996) Free radicals, uric acid, and human disease. Free Radic Biol Med.. PMID 8846925
- Malle E et al. (2006) Modification of low-density lipoprotein by myeloperoxidase-derived oxidants and reagent hypochlorous acid. Biochim Biophys Acta. PMID 16698314
- Hink HU et al. (2002) Peroxidase properties of extracellular superoxide dismutase: role of uric acid in modulating in vivo activity. Arterioscler Thromb Vasc Biol. PMID 12231557
- Adams RL et al. (2009) Review article: Coagulation cascade and therapeutics update: relevance to nephrology. Part 1: Overview of coagulation, thrombophilias and history of anticoagulants. Nephrology (Carlton). PMID 19674315
- Santhanam U et al. (1991) Repression of the interleukin 6 gene promoter by p53 and the retinoblastoma susceptibility gene product. Proc Natl Acad Sci U S A. PMID 1652755
- Scalabrino G et al. (2006) New insights into the pathophysiology of cobalamin deficiency. Trends Mol Med. PMID 16690356
- Gautier G et al. (2005) A type I interferon autocrine-paracrine loop is involved in Toll-like receptor-induced interleukin-12p70 secretion by dendritic cells. J Exp Med. PMID 15851485
- Kovacs E (2005) The serum levels of soluble intercellular adhesion molecule-1 (sICAM-1) and soluble gp130 (sgp130) in different tumour stages. Correlation between the two parameters in progression of malignancy. Biomed Pharmacother. PMID 16202558
- Ferré P (2004) The biology of peroxisome proliferator-activated receptors: relationship with lipid metabolism and insulin sensitivity. Diabetes. PMID 14749265
- Mahley RW (1988) Apolipoprotein E: cholesterol transport protein with expanding role in cell biology. Science. PMID 3283935
- Paz K et al. (1997) A molecular basis for insulin resistance. Elevated serine/threonine phosphorylation of IRS-1 and IRS-2 inhibits their binding to the juxtamembrane region of the insulin receptor and impairs their ability to undergo insulin-induced tyrosine phosphorylation. J Biol Chem. PMID 9368067
- Mamalakis G et al. (1998) Anxiety and adipose essential fatty acid precursors for prostaglandin E1 and E2. J Am Coll Nutr. PMID 9627909
- Tomohiro S et al. (2008) Purification and characterization of human phosphatidylserine synthase 1 and 2. Biochem J. PMID 19014349
- Banning A et al. (2008) GPx2 counteracts PGE2 production by dampening COX-2 and mPGES-1 expression in human colon cancer cells. Antioxid Redox Signal. PMID 18479189
- Schwarz M et al. (2000) The bile acid synthetic gene 3beta-hydroxy-Delta(5)-C(27)-steroid oxidoreductase is mutated in progressive intrahepatic cholestasis. J Clin Invest. PMID 11067870
- Verkleij-Hagoort AC et al. (2008) Genetic and lifestyle factors related to the periconception vitamin B12 status and congenital heart defects: a Dutch case-control study. Mol Genet Metab. PMID 18226574
- Lewis GF et al. (2005) New insights into the regulation of HDL metabolism and reverse cholesterol transport. Circ Res. PMID 15976321
- Kim YI (2009) Role of the MTHFR polymorphisms in cancer risk modification and treatment. Future Oncol. PMID 19450180
- Hussein O et al. (1997) Dietary selenium increases cellular glutathione peroxidase activity and reduces the enhanced susceptibility to lipid peroxidation of plasma and low-density lipoprotein in kidney transplant recipients. Transplantation. PMID 9075838
- Guzik TJ et al. (2003) Nitric oxide and superoxide in inflammation and immune regulation. J Physiol Pharmacol.. PMID 14726604
- Whitaker MO et al. (1979) Triene prostaglandins: prostaglandin D3 and icosapentaenoic acid as potential antithrombotic substances. Proc Natl Acad Sci U S A. PMID 230492
- Das UN (2003) Folic acid says NO to vascular diseases. Nutrition. PMID 12831960
- Schafer BL et al. (1992) Molecular cloning of human mevalonate kinase and identification of a missense mutation in the genetic disease mevalonic aciduria. J Biol Chem. PMID 1377680
- Powis G et al. (2001) Properties and biological activities of thioredoxins. Annu Rev Pharmacol Toxicol. PMID 11264458
- Weisel JW (2005) Fibrinogen and fibrin. Adv Protein Chem. PMID 15837518
- Marnett LJ (1999) Lipid peroxidation-DNA damage by malondialdehyde. Mutat Res. PMID 10064852
- Morrow JD et al. (1996) The isoprostanes. Current knowledge and directions for future research. Biochem Pharmacol.. PMID 8534261
- Engels F et al. (1998) Pharmacological inhibition of leukotriene actions. Pharm World Sci. PMID 9584338
- Jakobsson A et al. (2006) Fatty acid elongases in mammals: their regulation and roles in metabolism. Prog Lipid Res. PMID 16564093
- Wickremasinghe MI et al. (2004) Transcriptional mechanisms regulating alveolar epithelial cell-specific CCL5 secretion in pulmonary tuberculosis. J Biol Chem. PMID 15117956
- Dubois RN et al. (1998) Cyclooxygenase in biology and disease. FASEB J. PMID 9737710
- Eberhardt C et al. (1997) Human lysophosphatidic acid acyltransferase. cDNA cloning, expression, and localization to chromosome 9q34.3. J Biol Chem. PMID 9242711
- Sneddon AA et al. (2003) Regulation of selenoprotein GPx4 expression and activity in human endothelial cells by fatty acids, cytokines and antioxidants. Atherosclerosis. PMID 14642406
- Lavie CJ et al. (2009) Omega-3 polyunsaturated fatty acids and cardiovascular diseases. J Am Coll Cardiol. PMID 19660687
- Videla LA et al. (2006) Insulin resistance and oxidative stress interdependency in non-alcoholic fatty liver disease. Trends Mol Med. PMID 17049925
- Fakhrzadeh H et al. (2006) Total plasma homocysteine, folate, and vitamin B12 status in healthy Iranian adults: the Tehran homocysteine survey (2003-2004)/a cross-sectional population based study. BMC Public Health. PMID 16472406
- Ogawa H et al. (2000) Serine hydroxymethyltransferase and threonine aldolase: are they identical? Int J Biochem Cell Biol. PMID 10716626
- Cali JJ et al. (1991) Characterization of human sterol 27-hydroxylase. A mitochondrial cytochrome P-450 that catalyzes multiple oxidation reaction in bile acid biosynthesis. J Biol Chem. PMID 1708392
- McCay PB (1985) Vitamin E: interactions with free radicals and ascorbate. Annu Rev Nutr. PMID 2992548
- Gordon MM et al. (2004) A genetic polymorphism in the coding region of the gastric intrinsic factor gene (GIF) is associated with congenital intrinsic factor deficiency. Hum Mutat. PMID 14695536
- van der Westhuyzen DR et al. (2005) Serum amyloid A promotes cholesterol efflux mediated by scavenger receptor B-I. J Biol Chem. PMID 16120612
- Aksoy E et al. (2005) Inhibition of phosphoinositide 3-kinase enhances TRIF-dependent NF-kappa B activation and IFN-beta synthesis downstream of Toll-like receptor 3 and 4. Eur J Immunol. PMID 15940673
- Kainou T et al. (1999) Identification of the GGPS1 genes encoding geranylgeranyl diphosphate synthases from mouse and human. Biochim Biophys Acta. PMID 10101267
- He YN et al. (2004) [The role of Cubilin in albumin-induced MCP-1, RANTES expression by renal tubular epithelial cells] Zhonghua Yi Xue Za Zhi. PMID 15631778
- Birn H et al. (2002) Megalin is essential for renal proximal tubule reabsorption and accumulation of transcobalamin-B(12). Am J Physiol Renal Physiol. PMID 11832420
- Wu D et al. (1998) Age-associated increase in PGE2 synthesis and COX activity in murine macrophages is reversed by vitamin E. Am J Physiol. PMID 9730949
- Chen D et al. (2006) Identification and functional characterization of hCLS1, a human cardiolipin synthase localized in mitochondria. Biochem J. PMID 16716149
- Araya Z et al. (1999) 6alpha-hydroxylation of taurochenodeoxycholic acid and lithocholic acid by CYP3A4 in human liver microsomes. Biochim Biophys Acta. PMID 10216279
- Kamagate A et al. (2008) FoxO1 integrates insulin signaling to VLDL production. Cell Cycle. PMID 18927507
- Bakovic M et al. (2007) Metabolic and molecular aspects of ethanolamine phospholipid biosynthesis: the role of CTP:phosphoethanolamine cytidylyltransferase (Pcyt2). Biochem Cell Biol. PMID 17612623
- Riedel B et al. (1999) Co-ordinate variations in methylmalonyl-CoA mutase and methionine synthase, and the cobalamin cofactors in human glioma cells during nitrous oxide exposure and the subsequent recovery phase. Biochem J. PMID 10377254
- Bose R et al. (2000) Measurement of ceramide synthase activity. Methods Enzymol. PMID 10914032
- Kwak SE et al. (2009) Pyridoxine 5'-phosphate oxidase, not pyridoxal kinase, involves in long-term potentiation induction in the rat dentate gyrus. Hippocampus. PMID 18680158
- Hammons AL et al. (2009) Folate/homocysteine phenotypes and MTHFR 677C>T genotypes are associated with serum levels of monocyte chemoattractant protein-1. Clin Immunol. PMID 19625220
- Paradisi G et al. (2004) Endothelial function in post-menopausal women: effect of folic acid supplementation. Hum Reprod. PMID 15016776
- Arbogast S et al. (2009) Oxidative stress in SEPN1-related myopathy: from pathophysiology to treatment. Ann Neurol. PMID 19557870
- Pesch J et al. (1996) Repression of interleukin-2 and interleukin-4 promoters by tumor suppressor protein p53. J Interferon Cytokine Res. PMID 8877730
- Lööf L et al. (1978) Enzymatic sulphation of bile salts in human liver. Biochim Biophys Acta. PMID 698243
- Fernandes-Costa F et al. (1982) Vitamin B12 binders (transcobalamins) in serum. Crit Rev Clin Lab Sci.. PMID 6295699
- Bütikofer P et al. (1993) Generation of phosphatidic acid during calcium-loading of human erythrocytes. Evidence for a phosphatidylcholine-hydrolyzing phospholipase D. Eur J Biochem. PMID 8386626
- Liu C et al. (2008) Plasma S-adenosylhomocysteine is a better biomarker of atherosclerosis than homocysteine in apolipoprotein E-deficient mice fed high dietary methionine. J Nutr. PMID 18203897
- Setty BN et al. (1985) Formation of 11-hydroxyeicosatetraenoic acid and 15-hydroxyeicosatetraenoic acid in human umbilical arteries is catalyzed by cyclooxygenase. Biochim Biophys Acta. PMID 3918580
- Hoey L et al. (2009) Studies of biomarker responses to intervention with riboflavin: a systematic review. Am J Clin Nutr. PMID 19403631
- Ivanov A et al. (2009) Genetic variants in phosphatidylethanolamine N-methyltransferase and methylenetetrahydrofolate dehydrogenase influence biomarkers of choline metabolism when folate intake is restricted. J Am Diet Assoc. PMID 19167960
- Feghali CA et al. (1997) Cytokines in acute and chronic inflammation. Front Biosci. PMID 9159205
- Karthikeyan S et al. (2003) Ligand binding-induced conformational changes in riboflavin kinase: structural basis for the ordered mechanism. Biochemistry. PMID 14580199
- Schäfer M et al. (2008) Oxidative stress in normal and impaired wound repair. Pharmacol Res. PMID 18617006
- Cuebas DA et al. (2002) The role of alpha-methylacyl-CoA racemase in bile acid synthesis. Biochem J. PMID 11964182
- Helgerud P et al. (1981) Acyl-CoA:cholesterol acyltransferase in human small intestine: its activity and some properties of the enzymic reaction. J Lipid Res. PMID 6113262
- Schaap D et al. (1990) Purification, cDNA-cloning and expression of human diacylglycerol kinase. FEBS Lett. PMID 2175712
- Lykidis A et al. (2001) Overexpression of a mammalian ethanolamine-specific kinase accelerates the CDP-ethanolamine pathway. J Biol Chem. PMID 11044454
- Cao S et al. (2006) NF-kappaB1 (p50) homodimers differentially regulate pro- and anti-inflammatory cytokines in macrophages. J Biol Chem. PMID 16835236
- Kimura T et al. (2005) Simultaneous determination of unbound thyroid hormones in human plasma using high performance frontal analysis with electrochemical detection. J Pharm Biomed Anal. PMID 15925209
- Momoi T et al. (1982) Substrate-specificities of acid and alkaline ceramidases in fibroblasts from patients with Farber disease and controls. Biochem J. PMID 6814427
- Kryukov GV et al. (2003) Characterization of mammalian selenoproteomes. Science. PMID 12775843
- Swanson DA et al. (2005) Evaluation of transcobalamin II polymorphisms as neural tube defect risk factors in an Irish population. Birth Defects Res A Clin Mol Teratol. PMID 15782407
- Moore SA et al. (1995) Docosahexaenoic acid synthesis in human skin fibroblasts involves peroxisomal retroconversion of tetracosahexaenoic acid. J Lipid Res. PMID 8656081
- Bates CJ et al. (2003) Relationship between methylmalonic acid, homocysteine, vitamin B12 intake and status and socio-economic indices, in a subset of participants in the British National Diet and Nutrition Survey of people aged 65 y and over. Eur J Clin Nutr. PMID 12571671
- Shimojo T et al. (1976) Sphingolipid base metabolism. Stereospecific uptake of proton in the enzymatic conversion of sphinganine 1-phosphate to ethanolamine 1-phosphate. J Biol Chem. PMID 932041
- Denis D et al. (1982) Synthesis and biological activities of leukotriene F4 and leukotriene F4 sulfone. Prostaglandins.. PMID 6300970
- Scheurig AC et al. (2008) Association between the intake of vitamins and trace elements from supplements and C-reactive protein: results of the MONICA/KORA Augsburg study. Eur J Clin Nutr. PMID 17311055
- Köhrle J et al. (2005) Selenium, the thyroid, and the endocrine system. Endocr Rev. PMID 16174820
- Gaughan DJ et al. (2001) The methionine synthase reductase (MTRR) A66G polymorphism is a novel genetic determinant of plasma homocysteine concentrations. Atherosclerosis. PMID 11472746
- Heirman I et al. (2006) Blocking tumor cell eicosanoid synthesis by GP x 4 impedes tumor growth and malignancy. Free Radic Biol Med. PMID 16413410
- Packer L et al. (1995) alpha-Lipoic acid as a biological antioxidant. Free Radic Biol Med. PMID 7649494
- Labunskyy VM et al. (2007) The Sep15 protein family: roles in disulfide bond formation and quality control in the endoplasmic reticulum. IUBMB Life. PMID 17365173
- Karpe F et al. (2007) Removal of triacylglycerols from chylomicrons and VLDL by capillary beds: the basis of lipoprotein remnant formation. Biochem Soc Trans. PMID 17511631
- Folsom AR et al. (2003) B vitamin status and inflammatory markers. Atherosclerosis. PMID 12860264
- Molnár I et al. (2002) Inhibition of type 2,5'-deiodinase by tumor necrosis factor alpha, interleukin-6 and interferon gamma in human thyroid tissue. Immunol Lett. PMID 11716958
- Jeong D et al. (2002) Selenoprotein W is a glutathione-dependent antioxidant in vivo. FEBS Lett. PMID 12062442
- Okuma M et al. (1973) Enzymic studies on phosphatidic acid synthesis in human platelets. Blood. PMID 4690137
- Ahlberg J et al. (1979) Hepatic cholesterol metabolism in normo- and hyperlipidemic patients with cholesterol gallstones. J Lipid Res. PMID 374662
- Schumm K et al. (2006) Regulation of p53 tumour suppressor target gene expression by the p52 NF-kappaB subunit. EMBO J. PMID 16990795
- Verrax J et al. (2008) The controversial place of vitamin C in cancer treatment. Biochem Pharmacol. PMID 18938145
- Becker BF (1993) Towards the physiological function of uric acid. Free Radic Biol Med. PMID 8325534